SORT1
Organism: Homo sapiens
Identifier: Q99523
Protein name: Sortilin

Regulation collected from pathway and interaction resources:
NTS (Neurotensin/neuromedin N) acts on SORT1 [CellChatDB, CellPhoneDB, CellTalkDB, Cellinker, EMBRACE, Fantom5, HINT, HPRD, Ramilowski2015, connectomeDB2020, iTALK; PMID 16087676, 9756851, 34038712, 14985763, 19122660, 21261755, 24128306, 24985322, 161]
GRN (Progranulin) acts on SORT1 [CellChatDB, CellTalkDB, Cellinker, ICELLNET, IntAct, connectomeDB2020; PMID 29555433, 23706646, 22361451, 24163244, 23236149, 24070898]
LRPAP1 (Alpha-2-macroglobulin receptor-associated protein) acts on SORT1 [BioGRID, CellPhoneDB, CellTalkDB, Cellinker, DIP, EMBRACE, Fantom5, HINT, HPRD, ICELLNET, IntAct, Lit-BM-17, Ramilowski2015, connectomeDB2020, iTALK; PMID 9013611, 9927419, 19122660, 10085125, 18687776, 20584990]
BDNF (Neurotrophic factor BDNF precursor form) acts on SORT1 [CellChatDB, CellPhoneDB, CellTalkDB, Cellinker, DIP, EMBRACE, Fantom5, HINT, HPRD, HuRI, Ramilowski2015, STRING, Wang, connectomeDB2020, iTALK; PMID 15987945, 19122660, 20159974]
NGF (Beta-nerve growth factor) acts on SORT1 [CellPhoneDB, CellTalkDB, DIP, EMBRACE, Fantom5, HINT, HPMR, HPRD, IntAct, Lit-BM-17, Ramilowski2015, STRING, Wang, connectomeDB2020, iTALK; PMID 14985763, 19122660, 20159974]
PAK2 (Serine/threonine-protein kinase PAK 2) inhibits SORT1 [PhosphoSite, SIGNOR; PMID 25805502, 31767632]
AP1B1+AP1G1+AP1M1+AP1S1 complex activates SORT1 [SIGNOR; PMID 31767632]
CSNK2B (Casein kinase II subunit beta) activates SORT1 [PhosphoSite, SIGNOR, iPTMnet; PMID 25805502]
PAK1 (Serine/threonine-protein kinase PAK 1) inhibits SORT1 [SIGNOR; PMID 31767632]
PAK3 (Serine/threonine-protein kinase PAK 3) inhibits SORT1 [SIGNOR; PMID 31767632]
PCSK9 (Proprotein convertase subtilisin/kexin type 9) acts on SORT1 [CellTalkDB; PMID 24506872]
PSAP (Prosaposin) acts on SORT1 [CellTalkDB, EMBRACE, Fantom5, STRING, iTALK; PMID 32196115]
Signalling regulators without a cited paper, each inhibits SORT1: ADAM17, APH1A, APH1B, NCSTN, PSEN1, PSENEN [Wang]
AR (Androgen receptor) regulates transcription of SORT1 [HTRIdb; PMID 20610535]
ATF3 (Cyclic AMP-dependent transcription factor ATF-3) represses transcription of SORT1 [ExTRI, NTNU.Curated; PMID 22466652]
hsa-miR-378a-3p targets the mRNA of SORT1 [miRTarBase; PMID 32226531]
Phosphorylation at Ser793 by PAK1 [SIGNOR; PMID 31767632]; PAK3 [SIGNOR; PMID 31767632]; PAK2 [PhosphoSite, SIGNOR; PMID 31767632]
Phosphorylation at Ser825 by CSNK2B [PhosphoSite]
Binding partners, no direction known: CDK2 [HINT, SPIKE; PMID 17353931, 26496610, 17145710]; GGA1 [DOMINO, HINT, HPRD, IntAct, Lit-BM-17, SPIKE; PMID 11390366, 11821067, 11859376, 20015111, 20676133]; GGA2 [DOMINO, HINT, HPRD, IntAct, Lit-BM-17, SPIKE; PMID 11331584, 11390366, 11821067]; NGFR [BioGRID, HPRD, KEGG, Wang; PMID 21261755, 14985763]; SORT1 [DIP, IntAct; PMID 19122660, 24128306, 25401472]

Intercellular roles and location: adhesion, cell adhesion, cell surface, extracellular, intracellular, plasma membrane, plasma membrane transmembrane, transmembrane, transmembrane predicted
NetPath pathways: Brain-derived neurotrophic factor (BDNF)